Organism: Pseudomonas aeruginosa PAO1
Source: Abasy Atlas

Activated targets (30):
- narK2 (PA3876), nitrite extrusion protein 2: strong evidence
- narK1 (PA3877), nitrite extrusion protein 1: strong evidence
- hemA (PA4666), glutamyl-tRNA reductase: strong evidence
- pchP (PA5292), phosphorylcholine phosphatase: strong evidence
- algX (PA3546), alginate biosynthesis protein AlgX: strong evidence
- moeB (PA4663), molybdopterin biosynthesis protein MoeB: strong evidence
- narI (PA3872), respiratory nitrate reductase subunit gamma: strong evidence
- narH (PA3874), respiratory nitrate reductase subunit beta: strong evidence
- narJ (PA3873), respiratory nitrate reductase subunit delta: strong evidence
- narG (PA3875), respiratory nitrate reductase subunit alpha: strong evidence
- murI (PA4662), glutamate racemase: strong evidence
- alg8 (PA3541), alginate biosynthesis protein Alg8: strong evidence
- prmC (PA4664), methyl transferase: strong evidence
- gbdR (PA5380), protein GbdR: strong evidence
- lasR (PA1430), transcriptional regulator LasR: strong evidence
- oprE (PA0291), anaerobically-induced outer membrane porin OprE: strong evidence
- alg44 (PA3542), alginate biosynthesis protein Alg44: strong evidence
- algJ (PA3549), alginate o-acetyltransferase AlgJ: strong evidence
- algK (PA3543), alginate biosynthetic protein AlgK: strong evidence
- algI (PA3548), alginate o-acetyltransferase AlgI: strong evidence
- algL (PA3547), poly(beta-D-mannuronate) lyase: strong evidence
- algB (PA5483), two-component response regulator AlgB: strong evidence
- fliD (PA1094), flagellar capping protein FliD: strong evidence
- algA (PA3551), phosphomannose isomerase / guanosine 5'-diphospho-D-mannose pyrophosphorylase: strong evidence
- algF (PA3550), alginate o-acetyltransferase AlgF: strong evidence
- algG (PA3545), alginate-c5-mannuronan-epimerase AlgG: strong evidence
- algD (PA3540), GDP-mannose 6-dehydrogenase AlgD: strong evidence
- algE (PA3544), Alginate production outer membrane protein AlgE: strong evidence
- fleS (PA1098), two-component sensor: strong evidence
- fleR (PA1099), two-component response regulator: strong evidence

Regulon: ihfB regulon
Regulator gene: PA3161, integration host factor subunit beta
